succinate to cytochrome bd oxidase electron transfer

Organisms with evidence: Arabidopsis thaliana, Escherichia coli str. K-12 substr. MG1655, Saccharomyces cerevisiae, Homo sapiens, Escherichia coli K-12
Source: MetaCyc

Identifier: PWY0-1353
Pathway class: Aerobic Respiration; Electron Transfer Chains
Expected taxonomic range: Bacteria
Key reactions: cytochrome bd-I ubiquinol oxidase; succinate:quinone oxidoreductase

Steps:
1. a ubiquinone [out] + succinate => an ubiquinol [out] + fumarate (EC 1.3.5.1; SUCCINATE-DEHYDROGENASE-UBIQUINONE-RXN)
   enzyme: succinate dehydrogenase [Arabidopsis thaliana], encoded by SDH1 (At5g66760) + SDH2 (At5g40650) + SDH3-1 (At5g09600) + SDH4 (At2g46505) + SDH5 (At1g47420) + SDH6 (At1g08480) + SDH7-2 (At3g47833) + SDH8 (At2g46390); activated by an ubiquinol, ATP; inhibited by thenoyl trifluoro acetone, oxaloacetate
   enzyme: succinate:quinone oxidoreductase [Escherichia coli], encoded by sdhD (b0722) + sdhC (b0721) + sdhB (b0724) + sdhA (b0723); cofactors: a [2Fe-2S] iron-sulfur cluster, a [3Fe-4S] iron-sulfur cluster, a [4Fe-4S] iron-sulfur cluster, protoheme; inhibited by malonate (competitive), carboxin, a 2-alkyl-dinitrophenol derivative (competitive), menaquinone-1 (competitive), pentachlorophenol (competitive); located in inner membrane (sensu Gram-negative Bacteria)
   enzyme: succinate dehydrogenase (ubiquinone) [Saccharomyces cerevisiae], encoded by SDH4 (YDR178W) + SDH3 (YKL141W) + SDH1 (YKL148C) + SDH2 (YLL041C)
   enzyme: succinate dehydrogenase, gene not recorded (protein succinate dehydrogenase subunit); inhibited by oxaloacetate (competitive), methylsuccinate (competitive), malonate (competitive), hydrogencarbonate (competitive), chlorosuccinate (competitive), glycolate (competitive), maleate (competitive), formate (competitive), acetoacetate (competitive), glyoxylate (competitive)
   enzyme: succinate-ubiquinone reductase [Homo sapiens], encoded by SDHB (P21912) + SDHA (P31040) + SDHD (O14521) + SDHC (Q99643)
2. 2 ubiquinol + oxygen + 4 H+ => 2 ubiquinone + 4 H+ [out] + 2 H2O (EC 7.1.1.7; RXN0-5266)
   enzyme: cytochrome bd-II terminal oxidase [Escherichia coli], encoded by appC (b0978) + appB (b0979)
   enzyme: cytochrome bd-I ubiquinol oxidase [Escherichia coli], encoded by cydA (b0733) + cydB (b0734) + cydX (b4515); cofactors: heme d, protoheme; activated by a phospholipid; inhibited by nitric oxide (competitive), potassium cyanide, a gramicidin, piericidin A, hydroxylamine, microcin J25, hydroxyquinoline N oxide, azide; located in inner membrane (sensu Gram-negative Bacteria)

Genes (22): SDH1, SDH2, SDH3-1, SDH4, SDH5, SDH6, SDH7-2, SDH8, sdhD, sdhC, sdhB, sdhA, SDH3, SDHB, SDHA, SDHD, SDHC, appC, appB, cydA, cydB, cydX
